Reaction: H+ + NADPH + O2 + Palmitate <-> H2O + NADP+ + Hydroxylated palmitic acid (SABIO-RK)

Bacillus subtilis: unspecific monooxygenase (EC 1.14.14.1), cypB (O08336). Source: Expression, purification, and characterization of Bacillus subtilis cytochromes P450 CYP102A2 and CYP102A3: flavocytochrome homologues of P450 BM3 from Bacillus megaterium (PMID 15122913).
  H+ + O2 + NADPH + Palmitate => H2O + NADP+ + Hydroxylated palmitic acid; rate law Michaelis-Menten; recombinant; pH 7.4, 30 °C; concentration(Palmitate) 0 to 0.001 M, Kd(Palmitate) 7.24e-05 ± 3.2e-06 M, Km(Palmitate) 0.000337 ± 6.76e-05 M, kcat 11.27 ± 1.867 s^-1, concentration(NADPH) 0.0002 M, concentration(unknown compound) 1e-08 to 1e-07 M
Bacillus subtilis: unspecific monooxygenase (EC 1.14.14.1), cypD (O08394). Source: Expression, purification, and characterization of Bacillus subtilis cytochromes P450 CYP102A2 and CYP102A3: flavocytochrome homologues of P450 BM3 from Bacillus megaterium (PMID 15122913).
  O2 + Palmitate + H+ + NADPH => NADP+ + H2O + Hydroxylated palmitic acid; rate law Hill Cooperativity; recombinant; pH 7.4, 30 °C; S_half(Palmitate) 0.00057 ± 2e-05 M, concentration(unknown compound) 1e-08 to 1e-07 M, Kd(Palmitate) 0.000482 ± 0.000175 M, kcat 3.333 ± 0.45 s^-1, concentration(Palmitate) 0 to 0.001 M, concentration(NADPH) 0.0002 M